EC 3.1.1.2: arylesterase (BRENDA) (part 5 of 10)
Reaction: a phenyl acetate + H2O = a phenol + acetate

Inhibitors (-) (continued):
- phenyl acetate (inhibits hydrolysis of 4-nitrophenyl acetate); Homo sapiens [Haagen 1992]
- Phenylglyoxal (0.5 mM, 77% residual activity); Gluconobacter oxydans [Navarro-Gonzalez 2012]
- Phenylglyoxal (97% residual activity in the presence of 5 mM phenylglyoxal, after 30 min at 30°C); Saccharolobus solfataricus [Park 2008]
- phenylmethylsulfonyl fluoride; Saccharomyces cerevisiae [Toshimitsu 1986]
- phenylmethylsulfonyl fluoride (23% residual activity in the presence of 5 mM phenylmethylsulfonyl fluoride, after 30 min at 30°C); Saccharolobus solfataricus [Park 2008]
- phenylmethylsulfonyl fluoride (complete inhibition at 5 mM); uncultured organism [Wang 2011]
- phosphatidylserine; Homo sapiens [La Du 1993]
- piperonyl butoxide (50% inhibition at 0.6 mM. Enzyme inhibition in vivo reaches a maximum after 4 h and enzyme subsequently recovers over a 24 h period); Helicoverpa armigera [Young 2005]
- PMSF; Lacticaseibacillus casei [Fenster 2003]
- PMSF (1 mM); Homo sapiens [Lu 2005]
- pyridoxal 5'-phosphate (0.5 mM, 62% residual activity); Gluconobacter oxydans [Navarro-Gonzalez 2012]
- SDS (about half of the activity is retained at 1% SDS after incubation for 60 min at 70°C, the addition of 5% SDS completely eliminates the enzyme activity at 70°C); Saccharolobus solfataricus [Park 2008]
- SDS (complete inhibition at 5 and 10% (w/v)); Gluconobacter oxydans [Inmaculada 2016]
- SDS (complete inhibition at 5% (w/v)); uncultured organism [Wang 2011]
- sodium dodecylsulfate (1 mM, 32% of initial activity); Lactiplantibacillus plantarum [Esteban-Torres 2014]
- sodium hypochlorite (at 1 mM causes approximately 15% decrease in activity, at 1 mM and in the presence of PBS buffer causes approximately 76% decrease in activity); Homo sapiens [Nguyen 2009]
- Sr2+; Saccharomyces cerevisiae [Toshimitsu 1986]
- tenoxicam (tenoxicam decreases the arylesterase activity of the enzyme during the use of 12 h, in 0.74 mM and 1.48 mM dose); Homo sapiens [Solmaz Avcikurt 2018]
- Triton X-100; Saccharomyces cerevisiae [Toshimitsu 1986]
- Triton X-100 (11% residual activity in the presence of 5% (v/v) Tween 80, after 60 min at 70°C); Saccharolobus solfataricus [Park 2008]
- Triton X-100 (61% residual activity at 10% (v/v)); Gluconobacter oxydans [Inmaculada 2016]
- Tween 20 (51% residual activity at 10% (v/v)); Gluconobacter oxydans [Inmaculada 2016]
- Tween 80 (21% residual activity in the presence of 5% (v/v) Tween 80, after 60 min at 70°C); Saccharolobus solfataricus [Park 2008]
- Urea (64.7% residual activity at 8 M); uncultured organism [Wang 2011]
- Urea (88% residual activity in the presence of 8 M urea, after 60 min at 70°C); Saccharolobus solfataricus [Park 2008]
- Urea leads to complete unfolding at 2.0 M; Sinorhizobium meliloti 1021 [Hwang 2010]
- Valproic acid (arylesterase activity is decreased after 60 days of valproic acid treatment); Homo sapiens [Karikas 2009]
- very low density lipoprotein inhibits recombinant paraoxonase 1 lactonase or arylesterase activities by up to 20% or 42%, respectively; Homo sapiens [Rosenblat 2012]
- Zn2+; Saccharomyces cerevisiae [Toshimitsu 1986]
- Zn2+ (76.4% residual activity at 5 mM); uncultured organism [Wang 2011]
- Zn2+ (activity is strongly reduced when Ca2+ is removed from the purified enzyme and replaced by Zn2+); Homo sapiens [Billecke 2000]

Ki:
- 0.401 mM for phenyl acetate (pH 8.0, 25°C, enzyme from phenotype B blood plasma); Homo sapiens [Gan 1991]
- 0.508 mM for diisopropylfluorophosphate (pH 8.0, 25°C, enzyme from phenotype B blood plasma); Homo sapiens [Gan 1991]
- 0.52 mM for diisopropylfluorophosphate (pH 8.0, 25°C, wild-type enzyme, substrate phenyl acetate); Homo sapiens [Yeung 2005]
- 0.598 mM for diisopropylfluorophosphate (pH 8.0, 25°C, enzyme from phenotype A blood plasma); Homo sapiens [Gan 1991]
- 0.885 mM for phenyl acetate (pH 8.0, 25°C, enzyme from phenotype A blood plasma); Homo sapiens [Gan 1991]

KM:
- Km-values in serum samples; Homo sapiens [Haagen 1992]
- all kinetic parameters increase with temperature, but the ratios kcat/Km and Kp/Km remain practically constant; Homo sapiens [Debord 2014]
- kinetics; Homo sapiens [Lorentz 2001]
- 0.000043 mM for 4-nitrophenyl acetate (37°C, pH 7.6); Cavia porcellus [Bosmann 1972]
- 0.0052 mM for 3-naphthyl acetate (pH 7.0, 25°); Gluconobacter oxydans [Navarro-Gonzalez 2012]
- 0.0079 mM for 2-naphthyl acetate (pH 7.0, 25°); Gluconobacter oxydans [Navarro-Gonzalez 2012]
- 0.0088 mM for 3-naphthyl butanoate (pH 7.0, 25°); Gluconobacter oxydans [Navarro-Gonzalez 2012]
- 0.01 mM for phenyl acetate (pH 7.0, 25°); Gluconobacter oxydans [Navarro-Gonzalez 2012]
- 0.0128 mM for 2-naphthyl butanoate (pH 7.0, 25°); Gluconobacter oxydans [Navarro-Gonzalez 2012]
- 0.014 mM for 2-naphthyl acetate (immobilized cross-linked enzyme aggregate, at pH 7.0 and 25°C); Gluconobacter oxydans [Inmaculada 2016]
- 0.014 mM for phenyl acetate (wild type enzyme, in simulated body fluid, at pH 7.34-7.4 and 37°C); Mus musculus [Nus 2008]
- 0.017 mM for phenyl acetate (recombinant wild type enzyme, in 100 mM sodium phosphate buffer (pH 7.0), at 60°C); Saccharolobus solfataricus [Park 2008]
- 0.0174 mM for 4-nitrophenyl acetate (pH 7.0, 25°); Gluconobacter oxydans [Navarro-Gonzalez 2012]
- 0.028 mM for 4-nitrophenyl caprylate (recombinant wild type enzyme, in 100 mM sodium phosphate buffer (pH 7.0), at 60°C); Saccharolobus solfataricus [Park 2008]
- 0.029 mM for 4-nitrophenyl hexanoate (EstB, pH 7.5, 30°C); Lacticaseibacillus casei [Fenster 2003]
- 0.029 mM for Alpha-naphthyl acetate (recombinant wild type enzyme, in 100 mM sodium phosphate buffer (pH 7.0), at 60°C); Saccharolobus solfataricus [Park 2008]
- 0.031 mM for 4-nitrophenyl caproate (recombinant wild type enzyme, in 100 mM sodium phosphate buffer (pH 7.0), at 60°C); Saccharolobus solfataricus [Park 2008]
- 0.039 mM for 1-naphthyl acetate (immobilized cross-linked enzyme aggregate, at pH 7.0 and 25°C); Gluconobacter oxydans [Inmaculada 2016]
- 0.041 mM for 1-naphthyl acetate (in 50 mM Tris-HCl (pH 8.0), at 37°C); uncultured organism [Wang 2011]
- 0.043 mM for p-nitrophenyl acetate; Cavia porcellus [Bosmann 1972]
- 0.063 mM for 4-nitrophenyl pentanoate (EstB, pH 7.5, 30°C); Lacticaseibacillus casei [Fenster 2003]
- 0.069 mM for phenyl acetate (immobilized cross-linked enzyme aggregate, at pH 7.0 and 25°C); Gluconobacter oxydans [Inmaculada 2016]
- 0.072 mM for 4-nitrophenyl butyrate (immobilized cross-linked enzyme aggregate, at pH 7.0 and 25°C); Gluconobacter oxydans [Inmaculada 2016]
- 0.081 mM for 4-nitrophenyl caprate (recombinant wild type enzyme, in 100 mM sodium phosphate buffer (pH 7.0), at 60°C); Saccharolobus solfataricus [Park 2008]
- 0.084 mM for 4-nitrophenyl decanoate (EstB, pH 7.5, 30°C); Lacticaseibacillus casei [Fenster 2003]
- 0.094 mM for 4-nitrophenyl acetate (immobilized cross-linked enzyme aggregate, at pH 7.0 and 25°C); Gluconobacter oxydans [Inmaculada 2016]
- 0.1 mM for 2-naphthyl butyrate (immobilized cross-linked enzyme aggregate, at pH 7.0 and 25°C); Gluconobacter oxydans [Inmaculada 2016]
- 0.122 mM for 4-nitrophenyl laurate (recombinant wild type enzyme, in 100 mM sodium phosphate buffer (pH 7.0), at 60°C); Saccharolobus solfataricus [Park 2008]
- 0.124 mM for 4-nitrophenyl acetate (pH 8.0, 25°C); Sulfolobus islandicus [Hiblot 2012]
- 0.16 mM for 2-naphthyl acetate (pH 8.0, recombinant genetic variant G1A7); Homo sapiens [Aharoni 2004]
- 0.174 mM for 4-nitrophenyl butanoate (pH 7.0, 25°); Gluconobacter oxydans [Navarro-Gonzalez 2012]
- 0.18 mM for 2-naphthyl acetate (pH 8.0, recombinant genetic variant G1B11); Homo sapiens [Aharoni 2004]
- 0.19 mM for Alpha-naphthyl acetate; Felis catus [Ecobichon 1974]
- 0.201 mM for phenyl acetate (wild type enzyme, in 20 mM Tris-HCl and 0.9 mM CaCl2, at pH 8 and 25°C); Mus musculus [Nus 2008]
- 0.211 mM for 2-naphthyl acetate (pH 8.0); Oryctolagus cuniculus [Aharoni 2004]
- 0.224 mM for 4-nitrophenyl butyrate (recombinant wild type enzyme, in 100 mM sodium phosphate buffer (pH 7.0), at 60°C); Saccharolobus solfataricus [Park 2008]
- 0.23 mM for 4-nitrophenyl octanoate (EstB, pH 7.5, 30°C); Lacticaseibacillus casei [Fenster 2003]
- 0.234 mM for 4-nitrophenyl phosphate (recombinant wild type enzyme, in 100 mM sodium phosphate buffer (pH 7.0), at 60°C); Saccharolobus solfataricus [Park 2008]
- 0.26 mM for 2-naphthyl acetate (pH 8.0, recombinant genetic variant G2C2); Homo sapiens [Aharoni 2004]
- 0.265 mM for phenyl acetate (pH 7.4, 37°C, type B paraoxonase); Homo sapiens [Smolen 1991]
- 0.265 mM for phenyl acetate (pH 8.0, 25°C, enzyme from phenotype B blood plasma); Homo sapiens [Gan 1991]
- 0.27 mM for phenyl acetate (enzyme variant R192); Homo sapiens [Billecke 2000]
- 0.276 mM for 4-nitrophenyl palmitate (recombinant wild type enzyme, in 100 mM sodium phosphate buffer (pH 7.0), at 60°C); Saccharolobus solfataricus [Park 2008]
- 0.289 mM for 4-nitrophenyl acetate (in 20 mM Tris-HCl buffer, pH 7.4, 1 mM CaCl2, temperature not specified in the publication); Homo sapiens [Valiyaveettil 2011b]
- 0.29 mM for p-nitrophenyl acetate; Felis catus [Ecobichon 1974]
- 0.336 mM for 4-nitrophenyl acetate (in 20 mM Tris-HCl buffer, pH 7.4, 1 mM CaCl2, temperature not specified in the publication); Oryctolagus cuniculus [Valiyaveettil 2011b]
- 0.369 mM for 1-naphthyl butyrate (immobilized cross-linked enzyme aggregate, at pH 7.0 and 25°C); Gluconobacter oxydans [Inmaculada 2016]
- 0.38 mM for 4-nitrophenyl butanoate (EstB, pH 7.5, 30°C); Lacticaseibacillus casei [Fenster 2003]
- 0.4 mM for phenyl acetate (enzyme of breed Holstein, pH 8.0, 25°C); Bos taurus [Erzengin 2014]
- 0.46 mM for phenyl acetate (wild type enzyme, in simulated body fluid, at pH 7.34-7.4 and 37°C); Rattus norvegicus [Nus 2008]
- 0.5 mM for 2-naphthyl acetate (pH 8.0); Mus musculus [Aharoni 2004]
- 0.5 mM for phenyl acetate (enzyme of breed Montofon, pH 8.0, 25°C); Bos taurus [Erzengin 2014]
- 0.5 mM for phenyl acetate (in 50 mM Tris-HCl buffer, 10 mM CaCl2, pH 7.4); Homo sapiens [Otto 2010]
- 0.51 mM for phenyl acetate (mutant E313A, pH 8.0, 25°C); Homo sapiens [Yeung 2004]
- 0.53 mM for phenyl acetate (in 50 mM Tris-HCl (pH 8.0), at 37°C); uncultured organism [Wang 2011]
- 0.59 mM for phenyl acetate (mutant N133S, pH 8.0, 25°C); Homo sapiens [Yeung 2004]
- 0.61 mM for phenyl acetate (pH 8.0, 25°C, wild-type enzyme); Homo sapiens [Yeung 2005]
- 0.61 mM for phenyl acetate (wild-type, pH 8.0, 25°C); Homo sapiens [Yeung 2004]
- 0.611 mM for 4-nitrophenyl acetate (recombinant enzyme, in 20 mM Tris-HCl buffer, pH 7.4, 1 mM CaCl2, temperature not specified in the publication); Homo sapiens [Valiyaveettil 2011b]
- 0.64 mM for phenyl acetate (mutant G11S, pH 8.0, 25°C); Homo sapiens [Yeung 2004]
- 0.64 mM for phenyl acetate (wild type enzyme, in 20 mM Tris-HCl and 0.9 mM CaCl2, at pH 8 and 25°C); Rattus norvegicus [Nus 2008]
- 0.65 mM for 2-naphthyl acetate (pH 8.0, recombinant genetic variant G3G3); Homo sapiens [Aharoni 2004]
- 0.67 mM for phenyl acetate (mutant E314A, pH 8.0, 25°C); Homo sapiens [Yeung 2004]
- 0.68 mM for phenyl acetate (pH 8.0, 10°C); Homo sapiens [Debord 2014]
- 0.688 mM for phenyl acetate (pH 7.4, 37°C, type A paraoxonase); Homo sapiens [Smolen 1991]
- 0.688 mM for phenyl acetate (pH 8.0, 25°C, enzyme from phenotype A blood plasma); Homo sapiens [Gan 1991]
- 0.7 mM for phenyl acetate (enzyme variant Q192); Homo sapiens [Billecke 2000]
- 0.74 mM for phenyl acetate (2 mM substrate, at pH 8.0 and 37°C); Homo sapiens [Samra 2010]
- 0.74 mM for phenyl acetate (mutant G11A or mutant G11C, pH 8.0, 25°C); Homo sapiens [Yeung 2004]
- 0.8 mM for phenyl acetate (enzyme of breed Swiss Black, pH 8.0, 25°C); Bos taurus [Erzengin 2014]
- 0.8 mM for phenyl acetate (pH 8.3, activity buffer with 0.01 mM apolipoprotein apoA-I rHDL); Homo sapiens [Gaidukov 2005]
- 0.81 mM for phenyl acetate (pH 8.0, 25°C, mutant enzyme F222Y); Homo sapiens [Yeung 2005]
- 0.86 mM for phenyl acetate (wild type enzyme, in 50 mM Tris-HCl with 1 mM CaCl2 (pH 8.0), at 25°C); Homo sapiens [Kanamori-Kataoka 2009]
- 0.89 mM for phenyl acetate (mutant F222Y, pH 8.0, 25°C); Homo sapiens [Yeung 2004]
- 0.89 mM for phenyl acetate (mutant enzyme Q192R, in 50 mM Tris-HCl with 1 mM CaCl2 (pH 8.0), at 25°C); Homo sapiens [Kanamori-Kataoka 2009]
- 0.92 mM for phenyl acetate (isozyme 192R, in 50 mM Tris-HCl (pH 8.0), 1 mM CaCl2, 25°C); Homo sapiens [Bayrak 2011]
- 0.957 mM for phenyl acetate (recombinant wild type enzyme, in 0.1 M Tris-HCl (pH 8.5), 2 M NaCl, and 2 mM CaCl2); Homo sapiens [Stevens 2008]
- 0.96 mM for 4-nitrophenyl acetate (in 50 mM Tris-HCl (pH 8.0), at 37°C); uncultured organism [Wang 2011]
- 0.97 mM for phenyl acetate (pH 8.0, 15°C); Homo sapiens [Debord 2014]
- 0.98 mM for phenyl acetate (isozyme 192Q, in 50 mM Tris-HCl (pH 8.0), 1 mM CaCl2, 25°C); Homo sapiens [Bayrak 2011]
- 1 mM for 4-chlorophenyl acetate; Homo sapiens [Khersonsky 2005]
- 1-2.1 mM for phenyl acetate; Bos taurus [Kitchen 1973]
- 1.05 mM for phenyl acetate (pH 8.0, 20°C); Homo sapiens [Debord 2014]
- 1.19 mM for 2,3-difluorophenyl acetate; Homo sapiens [Khersonsky 2005]
- 1.2 mM for phenyl acetate; Homo sapiens [Khersonsky 2005]
- 1.2 mM for phenyl acetate (recombinant enzyme); Homo sapiens [Hu 2009]
- 1.26 mM for p-tolyl acetate; Homo sapiens [Khersonsky 2005]
- 1.3 mM for phenyl acetate (pH 8.0, wild-type enzyme); Homo sapiens [Khersonsky 2006]
- 1.33 mM for phenyl acetate (pH 8.0, 25°C); Homo sapiens [Debord 2014]
- 1.4 mM for 3-fluorophenyl acetate; Homo sapiens [Khersonsky 2005]
- 1.4 mM for 4-nitrophenyl propionate (EstB, pH 7.5, 30°C); Lacticaseibacillus casei [Fenster 2003]
- 1.42 mM for paraoxon (pH 7.4, 25°C); Homo sapiens [Park 2006]
- 1.5 mM for 2-fluorophenyl acetate; Homo sapiens [Khersonsky 2005]
- 1.5 mM for 4-nitrophenyl acetate; Homo sapiens [Khersonsky 2005]
- 1.6 mM for ketoprofen ethyl ester (at pH 8.0); Archaeoglobus fulgidus [Kim 2008]
- 1.6 mM for phenyl acetate (pH 8.3, activity buffer with 0.1% tergitol); Homo sapiens [Gaidukov 2005]
- 1.8 mM for phenyl acetate (pH 8.0, 30°C); Homo sapiens [Debord 2014]
- 1.9 mM for 3-cyanophenyl acetate; Homo sapiens [Khersonsky 2005]
- 1.9 mM for 4-nitrophenyl acetate (EstB, pH 7.5, 30°C); Lacticaseibacillus casei [Fenster 2003]
- 10 mM for butyl acetate; Homo sapiens [Khersonsky 2005]
- 10.8 mM for phenyl acetate (mutant H115W, pH 8.0, 25°C); Homo sapiens [Bajaj 2014]
- 119 mM for cephalosporin C (free enzyme, at pH 8.0 and 30°C); Gluconobacter oxydans [Inmaculada 2016]
- 13 mM for propyl acetate; Homo sapiens [Khersonsky 2005]
- 15.4 mM for ethyl acetate; Homo sapiens [Khersonsky 2005]
- 16 mM for phenyl acetate (EstB, pH 7.5, 30°C); Lacticaseibacillus casei [Fenster 2003]
- 174.7 mM for cephalosporin C (immobilized cross-linked enzyme aggregate, at pH 8.0 and 30°C); Gluconobacter oxydans [Inmaculada 2016]
- 19 mM for 2,2,2-trifluoroethyl acetate; Homo sapiens [Khersonsky 2005]
- 2 mM for 2,6-difluorophenyl acetate; Homo sapiens [Khersonsky 2005]
- 2 mM for 4-acetoxy methyl benzoate; Homo sapiens [Khersonsky 2005]
- 2.07 mM for phenyl acetate (pH 8.0, 35°C); Homo sapiens [Debord 2014]
- 2.1 mM for 3,4-dimethyl phenyl acetate; Homo sapiens [Khersonsky 2005]
- 2.1 mM for beta-naphthyl acetate; Macrobrachium lamarrei [Murthy 1980]
- 2.1 mM for phenyl acetate (pH 8.0, temperature not specified in the publication); Homo sapiens [Bajaj 2013]
- 2.1 mM for phenyl acetate (wild-type, pH 8.0, 25°C); Homo sapiens [Bajaj 2014]
- 2.11 mM for 4-nitrophenyl acetate (pH 8.3, 25°C); Sulfolobus acidocaldarius [Bzdrenga 2014]
- 2.2 mM for 3-nitrophenyl acetate; Homo sapiens [Khersonsky 2005]
- 2.23 mM for 2,4-difluorophenyl acetate; Homo sapiens [Khersonsky 2005]
- 2.3 mM for 4-acetoxybenzaldehyde; Homo sapiens [Khersonsky 2005]
- 2.3 mM for 4-acetoxybenzaldehyde (recombinant enzyme); Homo sapiens [Hu 2009]
- 2.6 mM for 4-acetoxyacetophenone; Homo sapiens [Khersonsky 2005]
- 2.6 mM for phenyl acetate (pH 8.3, activity buffer); Homo sapiens [Gaidukov 2005]
- 24.8 mM for 2,2-difluoroethyl acetate; Homo sapiens [Khersonsky 2005]
- 3.03 mM for phenyl acetate (pH 8.0, 40°C); Homo sapiens [Debord 2014]
- 3.2 mM for ethyl hexanoate (EstB, pH 7.5, 30°C); Lacticaseibacillus casei [Fenster 2003]
- 3.6 mM for phenyl acetate (pH 8.0, mutant enzyme H134Q); Homo sapiens [Khersonsky 2006]
- 3.7 mM for phenyl acetate (pH 8.0, wild-type enzyme); Homo sapiens [Brushia 2001]
- 3.8 mM for phenyl acetate (pH 8.0, recombinant enzyme); Homo sapiens [Brushia 2001]
- 4.1 mM for 4-methoxy phenyl acetate; Homo sapiens [Khersonsky 2005]
- 4.1 mM for phenyl acetate (mutant H115W/R192K, pH 8.0, 25°C); Homo sapiens [Bajaj 2014]
- 4.2 mM for 4-nitrophenyl acetate (pH 7.2, 37°C); Triticum aestivum [Cummins 2001]
- 5 mM for 1-phenylvinyl acetate; Homo sapiens [Khersonsky 2005]
- 5 mM for Benzyl acetate; Homo sapiens [Khersonsky 2005]
- 5.5 mM for phenylthioacetate (EstB, pH 7.5, 30°C); Lacticaseibacillus casei [Fenster 2003]
- 54 mM for 2-fluoroethyl acetate; Homo sapiens [Khersonsky 2005]
- 7.1 mM for S-methyl thiobutanoate (immobilized cross-linked enzyme aggregate, at pH 7.0 and 25°C); Gluconobacter oxydans [Inmaculada 2016]
- 7.2 mM for S-methyl thiobutanoate (pH 8.0, 25°); Gluconobacter oxydans [Navarro-Gonzalez 2012]
- 7.46 mM for phenyl acetate (pH 8.0, 37°C); Homo sapiens [Lu 2005]
- 7.47 mM for phenyl acetate (pH 8.0, 37°C); Homo sapiens [Lu 2006]
- 74.6 mM for 7-aminocephalosporanic acid (immobilized cross-linked enzyme aggregate, at pH 8.0 and 30°C); Gluconobacter oxydans [Inmaculada 2016]
- 8.1 mM for phenyl acetate (pH 8.0, mutant enzyme H115Q); Homo sapiens [Khersonsky 2006]
- 8.18 mM for phenyl acetate (pH 8.3, 25°C); Sulfolobus acidocaldarius [Bzdrenga 2014]
- 8.19 mM for 4-nitrophenyl acetate (pH 6.5, 50°C); Vulcanisaeta moutnovskia [Kallnik 2014]
- 9.7 mM for phenyl acetate (pH 8.0, mutant enzyme H115Q/H134Q); Homo sapiens [Khersonsky 2006]
- 98.7 mM for 7-aminocephalosporanic acid (free enzyme, at pH 8.0 and 30°C); Gluconobacter oxydans [Inmaculada 2016]
- for 9-(4-chlorophenyloxycarbonyl)-10-methylacridinium triflate (Km value of a serum sample is 85 nM, pH 8.0, 25°C); Homo sapiens [Mu 2012]

kcat:
- all kinetic parameters increase with temperature, but the ratios kcat/Km and Kp/Km remain practically constant; Homo sapiens [Debord 2014]
- 0.0008 s-1 for Benzyl acetate; Homo sapiens [Khersonsky 2005]
- 0.02 s-1 for Benzyl acetate (pH 8.0); Homo sapiens [Khersonsky 2005]
- 0.13 s-1 for 4-nitrophenyl acetate (pH 8.3, 25°C); Sulfolobus acidocaldarius [Bzdrenga 2014]
- 0.2 s-1 for 4-nitrophenyl acetate (pH 8.0, 25°C); Sulfolobus islandicus [Hiblot 2012]
- 0.242 s-1 for ethyl acetate; Homo sapiens [Khersonsky 2005]
- 0.244 s-1 for 4-diethyl phosphate methyl benzoate (pH 8.0); Homo sapiens [Khersonsky 2005]
- 0.27 s-1 for butyl acetate; Homo sapiens [Khersonsky 2005]
- 0.35 s-1 for phenyl acetate (pH 8.3, 25°C); Sulfolobus acidocaldarius [Bzdrenga 2014]
- 0.4 s-1 for propyl acetate; Homo sapiens [Khersonsky 2005]
- 0.5 s-1 for 2-fluoroethyl acetate; Homo sapiens [Khersonsky 2005]
- 0.66 s-1 for 2-naphthyl acetate (pH 8.0); Oryctolagus cuniculus [Aharoni 2004]
- 0.82 s-1 for 2,2-difluoroethyl acetate; Homo sapiens [Khersonsky 2005]
- 1 s-1 for 1-phenylvinyl acetate; Homo sapiens [Khersonsky 2005]
- 1.66 s-1 for 4-nitrophenyl acetate (pH 6.5, 50°C); Vulcanisaeta moutnovskia [Kallnik 2014]
- 1.9 s-1 for 2-naphthyl acetate (pH 8.0, recombinant genetic variant G1A7); Homo sapiens [Aharoni 2004]
- 10.5 s-1 for phenyl acetate (pH 8.0, mutant enzyme H115Q); Homo sapiens [Khersonsky 2006]
- 102 s-1 for phenyl acetate (immobilized cross-linked enzyme aggregate, at pH 7.0 and 25°C); Gluconobacter oxydans [Inmaculada 2016]
- 117 s-1 for 4-chlorophenyl acetate; Homo sapiens [Khersonsky 2005]
- 1200 s-1 for phenyl acetate (pH 8.0, 30°C); Homo sapiens [Debord 2014]
- 125 s-1 for 3-cyanophenyl acetate; Homo sapiens [Khersonsky 2005]
- 13 s-1 for 4-acetoxyacetophenone (pH 8.0); Homo sapiens [Khersonsky 2005]
- 1300 s-1 for 4-nitrophenyl acetate (in 20 mM Tris-HCl buffer, pH 7.4, 1 mM CaCl2, temperature not specified in the publication); Homo sapiens [Valiyaveettil 2011b]
- 14 s-1 for 4-acetoxy methyl benzoate; Homo sapiens [Khersonsky 2005]
- 145 s-1 for 2,6-difluorophenyl acetate; Homo sapiens [Khersonsky 2005]
- 15.2 s-1 for 2-naphthyl acetate (immobilized cross-linked enzyme aggregate, at pH 7.0 and 25°C); Gluconobacter oxydans [Inmaculada 2016]
- 1541 s-1 for phenyl acetate (pH 8.0, 35°C); Homo sapiens [Debord 2014]
- 16.4 s-1 for 3-naphthyl butanoate (pH 7.0, 25°); Gluconobacter oxydans [Navarro-Gonzalez 2012]
- 17.6 s-1 for 4-nitrophenyl butyrate (immobilized cross-linked enzyme aggregate, at pH 7.0 and 25°C); Gluconobacter oxydans [Inmaculada 2016]
- 18 s-1 for naphthalen-2-yl acetate (pH 8.0, wild-type enzyme); Homo sapiens [Khersonsky 2006]
- 18.8 s-1 for 2-naphthyl acetate (pH 8.0, recombinant genetic variant G2C2); Homo sapiens [Aharoni 2004]
- 185 s-1 for 4-nitrophenyl acetate (pH 7.0, 25°); Gluconobacter oxydans [Navarro-Gonzalez 2012]
- 185 s-1 for phenyl acetate (pH 8.0, mutant enzyme H134Q); Homo sapiens [Khersonsky 2006]
- 1901 s-1 for phenyl acetate (pH 8.0, 40°C); Homo sapiens [Debord 2014]
- 2 s-1 for 2-naphthyl acetate (pH 8.0, recombinant genetic variant G1B11); Homo sapiens [Aharoni 2004]
- 2.12 s-1 for 2-naphthyl acetate (pH 8.0); Mus musculus [Aharoni 2004]
- 20 s-1 for S-methyl thiobutanoate (pH 8.0, 25°); Gluconobacter oxydans [Navarro-Gonzalez 2012]
- 20.81 s-1 for cephalosporin C (immobilized cross-linked enzyme aggregate, at pH 8.0 and 30°C); Gluconobacter oxydans [Inmaculada 2016]
- 22.7 s-1 for 2-naphthyl butyrate (immobilized cross-linked enzyme aggregate, at pH 7.0 and 25°C); Gluconobacter oxydans [Inmaculada 2016]
- 23 s-1 for 4-cyanophenyl acetate; Homo sapiens [Khersonsky 2005]
- 231 s-1 for phenyl acetate (pH 7.0, 25°); Gluconobacter oxydans [Navarro-Gonzalez 2012]
- 25.7 s-1 for 4-nitrophenyl acetate (immobilized cross-linked enzyme aggregate, at pH 7.0 and 25°C); Gluconobacter oxydans [Inmaculada 2016]
- 2500 s-1 for 4-nitrophenyl acetate (in 20 mM Tris-HCl buffer, pH 7.4, 1 mM CaCl2, temperature not specified in the publication); Oryctolagus cuniculus [Valiyaveettil 2011b]
- 2500 s-1 for 4-nitrophenyl acetate (recombinant enzyme, in 20 mM Tris-HCl buffer, pH 7.4, 1 mM CaCl2, temperature not specified in the publication); Homo sapiens [Valiyaveettil 2011b]
- 26 s-1 for 4-acetoxybenzaldehyde; Homo sapiens [Khersonsky 2005]
- 26 s-1 for 4-acetoxybenzaldehyde (recombinant enzyme); Homo sapiens [Hu 2009]
- 26 s-1 for 4-nitrophenyl acetate; Homo sapiens [Khersonsky 2005]
- 26.25 s-1 for 2-naphthyl acetate (pH 8.0, recombinant genetic variant G3G3); Homo sapiens [Aharoni 2004]
- 264 s-1 for 4-nitrophenyl laurate (recombinant wild type enzyme, in 100 mM sodium phosphate buffer (pH 7.0), at 60°C); Saccharolobus solfataricus [Park 2008]
- 265 s-1 for 4-nitrophenyl palmitate (recombinant wild type enzyme, in 100 mM sodium phosphate buffer (pH 7.0), at 60°C); Saccharolobus solfataricus [Park 2008]
- 269 s-1 for 4-nitrophenyl phosphate (recombinant wild type enzyme, in 100 mM sodium phosphate buffer (pH 7.0), at 60°C); Saccharolobus solfataricus [Park 2008]
- 285 s-1 for 4-nitrophenyl butyrate (recombinant wild type enzyme, in 100 mM sodium phosphate buffer (pH 7.0), at 60°C); Saccharolobus solfataricus [Park 2008]
- 334 s-1 for 2,4-difluorophenyl acetate; Homo sapiens [Khersonsky 2005]
- 3373 s-1 for phenyl acetate (pH 7.4, 37°C, type B paraoxonase); Homo sapiens [Smolen 1991]
- 341 s-1 for 4-nitrophenyl caprate (recombinant wild type enzyme, in 100 mM sodium phosphate buffer (pH 7.0), at 60°C); Saccharolobus solfataricus [Park 2008]
- 4 s-1 for 2,2,2-trifluoroethyl acetate; Homo sapiens [Khersonsky 2005]
- 4.7 s-1 for 1-naphthyl acetate (immobilized cross-linked enzyme aggregate, at pH 7.0 and 25°C); Gluconobacter oxydans [Inmaculada 2016]
- 403 s-1 for 2,3-difluorophenyl acetate; Homo sapiens [Khersonsky 2005]
- 410 s-1 for 4-nitrophenyl caprylate (recombinant wild type enzyme, in 100 mM sodium phosphate buffer (pH 7.0), at 60°C); Saccharolobus solfataricus [Park 2008]
- 42.7 s-1 for cephalosporin C (free enzyme, at pH 8.0 and 30°C); Gluconobacter oxydans [Inmaculada 2016]
- 431 s-1 for 2-fluorophenyl acetate; Homo sapiens [Khersonsky 2005]
- 450 s-1 for Alpha-naphthyl acetate (recombinant wild type enzyme, in 100 mM sodium phosphate buffer (pH 7.0), at 60°C); Saccharolobus solfataricus [Park 2008]
- 454 s-1 for phenyl acetate (pH 8.0, 10°C); Homo sapiens [Debord 2014]
- 467 s-1 for 4-nitrophenyl caproate (recombinant wild type enzyme, in 100 mM sodium phosphate buffer (pH 7.0), at 60°C); Saccharolobus solfataricus [Park 2008]
- 4778 s-1 for phenyl acetate (pH 7.4, 37°C, type A paraoxonase); Homo sapiens [Smolen 1991]
- 503 s-1 for phenyl acetate (pH 8.0, 15°C); Homo sapiens [Debord 2014]
- 509 s-1 for phenyl acetate (pH 8.3, activity buffer); Homo sapiens [Gaidukov 2005]
- 51 s-1 for 3,4-dimethyl phenyl acetate; Homo sapiens [Khersonsky 2005]
- 521 s-1 for phenyl acetate (recombinant wild type enzyme, in 100 mM sodium phosphate buffer (pH 7.0), at 60°C); Saccharolobus solfataricus [Park 2008]
- 525.8 s-1 for phenyl acetate (mutant H115W, pH 8.0, 25°C); Homo sapiens [Bajaj 2014]
- 55.2 s-1 for 2-naphthyl acetate (pH 7.0, 25°); Gluconobacter oxydans [Navarro-Gonzalez 2012]
- 571 s-1 for 3-fluorophenyl acetate; Homo sapiens [Khersonsky 2005]
- 59 s-1 for 3-nitrophenyl acetate; Homo sapiens [Khersonsky 2005]
- 61.3 s-1 for 7-aminocephalosporanic acid (free enzyme, at pH 8.0 and 30°C); Gluconobacter oxydans [Inmaculada 2016]
- 645 s-1 for phenyl acetate (pH 8.3, activity buffer with 0.1% tergitol); Homo sapiens [Gaidukov 2005]
- 659 s-1 for phenyl acetate (pH 8.0, 20°C); Homo sapiens [Debord 2014]
- 68 s-1 for p-tolyl acetate; Homo sapiens [Khersonsky 2005]
- 685 s-1 for phenyl acetate (pH 8.3, activity buffer with 0.01 mM apolipoprotein apoA-I rHDL); Homo sapiens [Gaidukov 2005]
- 69.5 s-1 for 7-aminocephalosporanic acid (immobilized cross-linked enzyme aggregate, at pH 8.0 and 30°C); Gluconobacter oxydans [Inmaculada 2016]
- 698 s-1 for phenyl acetate; Homo sapiens [Khersonsky 2005]
- 698 s-1 for phenyl acetate (recombinant enzyme); Homo sapiens [Hu 2009]
- 7 s-1 for 2-naphthyl butanoate (pH 7.0, 25°); Gluconobacter oxydans [Navarro-Gonzalez 2012]
- 7.4 s-1 for phenyl acetate (pH 8.0, mutant enzyme H115Q/H134Q); Homo sapiens [Khersonsky 2006]
- 759 s-1 for phenyl acetate (mutant H115W/R192K, pH 8.0, 25°C); Homo sapiens [Bajaj 2014]
- 796 s-1 for phenyl acetate (pH 8.0, 25°C); Homo sapiens [Debord 2014]
- 843.6 s-1 for phenyl acetate (pH 8.0, temperature not specified in the publication); Homo sapiens [Bajaj 2013]
- 843.6 s-1 for phenyl acetate (wild-type, pH 8.0, 25°C); Homo sapiens [Bajaj 2014]
- 850 s-1 for phenyl acetate (in 50 mM Tris-HCl buffer, 10 mM CaCl2, pH 7.4); Homo sapiens [Otto 2010]
- 854 s-1 for phenyl acetate (pH 8.0, wild-type enzyme); Homo sapiens [Khersonsky 2006]

References:
[Toshimitsu 1986] Toshimitsu, N.; Hamada, H.; Kojima, M. Purification and some properties of an esterase from yeast (1986), J. Ferment. Technol., 64, 459-462.
[Murthy 1980] Murthy, R.C.; Saxena, P. Esterase activity in the hepatopancreas of Macrobrachium lamerrei (Crustacea: Decapoda) (1980), Experientia, 36, 323-325.
[Ecobichon 1974] Ecobichon, D.J. Characterization of the esterases of feline serum (1974), Can. J. Biochem., 52, 1073-1078.
[Kitchen 1973] Kitchen, B.J.; Masters, C.J.; Winzor, D.J. Effects of lipid removal on the molecular size and kinetic properties of bovine plasma arylesterase (1973), Biochem. J., 135, 93-99.
[Bosmann 1972] Bosmann, H.B. Membrane marker enzymes. Characterization of an arylesterase of guinea pig cerebral cortex utilizing p-nitrophenyl acetate as substrate (1972), Biochim. Biophys. Acta, 276, 180-191.
[Gan 1991] Gan, K.N.; Smolen, A.; Eckerson, H.W.; La Du, B.N. Purification of human serum paraoxonase/arylesterase. Evidence for one esterase catalyzing both activities (1991), Drug Metab. Dispos., 19, 100-106.
[Smolen 1991] Smolen, A.; Eckerson, H.W.; Gan, K.N.; Hailat, N.; La Du, B.N. Characteristics of the genetically determined allozymic forms of human serum paraoxonase/arylesterase (1991), Drug Metab. Dispos., 19, 107-112.
[Haagen 1992] Haagen, L.; Brock, A. A new automated method for phenotyping arylesterase (EC 3.1.1.2) based upon inhibition of enzymatic hydrolysis of 4-nitrophenyl acetate by phenyl acetate (1992), Eur. J. Clin. Chem. Clin. Biochem., 30, 391-395.
[La Du 1993] La Du, B.N.; Adkins, S.; Kuo, C.L.; Lipsig, D. Studies on human serum paraoxonase/arylesterase (1993), Chem. Biol. Interact., 87, 25-34.
[Lorentz 2001] Lorentz, K.; Wirtz, W.; Weiss, T. Continuous monitoring of arylesterase in human serum (2001), Clin. Chim. Acta, 308, 69-78.
[Billecke 2000] Billecke, S.; Draganov, D.; Counsell, R.; Stetson, P.; Watson, C.; Hsu, C.; La Du, B.N. Human serum paraoxonase (PON1) isozymes Q and R hydrolyze lactones and cyclic carbonate esters (2000), Drug Metab. Dispos., 28, 1335-1342.
[Fenster 2003] Fenster, K.M.; Parkin, K.L.; Steele, J.L. Nucleotide sequencing, purification, and biochemical properties of an arylesterase from Lactobacillus casei LILA (2003), J. Dairy Sci., 86, 2547-2557.
[Brushia 2001] Brushia, R.J.; Forte, T.M.; Oda, M.N.; La Du, B.N.; Bielicki, J.K. Baculovirus-mediated expression and purification of human serum paraoxonase 1A (2001), J. Lipid Res., 42, 951-958.
[Cummins 2001] Cummins, I.; Burnet, M.; Edwards, R. Biochemical characterization of esterases active in hydrolysing xenobiotics in wheat and competing weeds (2001), Physiol. Plant., 113, 477-485.
[Lu 2005] Lu, H.; Zhu, J.; Zang, Y.; Ze, Y.; Qin, J. Cloning, high level expression of human paraoxonase-3 in Sf9 cells and pharmacological characterization of its product (2005), Biochem. Pharmacol., 70, 1019-1025.
[Gaidukov 2005] Gaidukov, L.; Tawfik, D.S. High affinity, stability, and lactonase activity of serum paraoxonase PON1 anchored on HDL with ApoA-I (2005), Biochemistry, 44, 11843-11854.
[Khersonsky 2005] Khersonsky, O.; Tawfik, D.S. Structure-reactivity studies of serum paraoxonase PON1 suggest that its native activity is lactonase (2005), Biochemistry, 44, 6371-6382.
[Yeung 2004] Yeung, D.T.; Josse, D.; Nicholson, J.D.; Khanal, A.; McAndrew, C.W.; Bahnson, B.J.; Lenz, D.E.; Cerasoli, D.M. Structure/function analyses of human serum paraoxonase (HuPON1) mutants designed from a DFPase-like homology model (2004), Biochim. Biophys. Acta, 1702, 67-77.
[Yeung 2005] Yeung, D.T.; Lenz, D.E.; Cerasoli, D.M. Analysis of active-site amino-acid residues of human serum paraoxonase using competitive substrates (2005), FEBS J., 272, 2225-2230.
[Khersonsky 2006] Khersonsky, O.; Tawfik, D.S. The histidine 115-histidine 134 dyad mediates the lactonase activity of mammalian serum paraoxonases (2006), J. Biol. Chem., 281, 7649-7656.
[Aharoni 2004] Aharoni, A.; Gaidukov, L.; Yagur, S.; Toker, L.; Silman, I.; Tawfik, D.S. Directed evolution of mammalian paraoxonases PON1 and PON3 for bacterial expression and catalytic specialization (2004), Proc. Natl. Acad. Sci. USA, 101, 482-487.
[Young 2005] Young, S.J.; Gunning, R.V.; Moores, G.D. The effect of piperonyl butoxide on pyrethroid-resistance-associated esterases in Helicoverpa armigera (Huebner) (Lepidoptera: Noctuidae) (2005), Pest Manag. Sci., 61, 397-401.
[Lu 2006] Lu, H.; Zhu, J.; Zang, Y.; Ze, Y.; Qin, J. Cloning, purification, and refolding of human paraoxonase-3 expressed in Escherichia coli and its characterization (2006), Protein Expr. Purif., 46, 92-99.
[Park 2006] Park, C.H.; Nguyen, S.D.; Kim, M.R.; Jeong, T.S.; Sok, D.E. Differential effect of lysophospholipids on activities of human plasma paraoxonase1, either soluble or lipid-bound (2006), Lipids, 41, 371-380.
[Kanamori-Kataoka 2009] Kanamori-Kataoka, M.; Seto, Y. Paraoxonase activity against nerve gases measured by capillary electrophoresis and characterization of human serum paraoxonase (PON1) polymorphism in the coding region (Q192R) (2009), Anal. Biochem., 385, 94-100.
[Nus 2008] Nus, M.; Sanchez-Muniz, F.J.; Gago, J.V.; Lopez-Oliva, E.; Sanchez-Montero, J.M. Determination of rat and mice arylesterase activity using serum mimetics (2008), Enzyme Microb. Technol., 43, 252-256.
[Park 2008] Park, Y.J.; Yoon, S.J.; Lee, H.B. A novel thermostable arylesterase from the archaeon Sulfolobus solfataricus P1: purification, characterization, and expression (2008), J. Bacteriol., 190, 8086-8095.
[Kim 2008] Kim, S.B.; Lee, W.; Ryu, Y.W. Cloning and characterization of thermostable esterase from Archaeoglobus fulgidus (2008), J. Microbiol., 46, 100-107.
[Stevens 2008] Stevens, R.C.; Suzuki, S.M.; Cole, T.B.; Park, S.S.; Richter, R.J.; Furlong, C.E. Engineered recombinant human paraoxonase 1 (rHuPON1) purified from Escherichia coli protects against organophosphate poisoning (2008), Proc. Natl. Acad. Sci. USA, 105, 12780-12784.
[Hu 2009] Hu, X.; Jiang, X.; Lenz, D.E.; Cerasoli, D.M.; Wallqvist, A. In silico analyses of substrate interactions with human serum paraoxonase 1 (2009), Proteins, 75, 486-498.
[Karikas 2009] Karikas, G.A.; Schulpis, K.H.; Bartzeliotou, A.; Regoutas, S.; Thanopoulou, C.; Papaevangelou, V.; Giannoulia-Karantana, A.; Papassotiriou, I.; Fytou-Pallikari, A. Early effects of sodium valproate monotherapy on serum paraoxonase/arylesterase activities (2009), Scand. J. Clin. Lab. Invest., 69, 31-35.
[Nguyen 2009] Nguyen, S.D.; Hung, N.D.; Cheon-Ho, P.; Ree, K.M.; Dai-Eun, S. Oxidative inactivation of lactonase activity of purified human paraoxonase 1 (PON1) (2009), Biochim. Biophys. Acta, 1790, 155-160.
[Samra 2010] Samra, Z.Q.; Shabir, S.; Rehmat, Z.; Zaman, M.; Nazir, A.; Dar, N.; Athar, M.A. Synthesis of cholesterol-conjugated magnetic nanoparticles for purification of human paraoxonase 1 (2010), Appl. Biochem. Biotechnol., 162, 671-686.
[Otto 2010] Otto, T.C.; Kasten, S.A.; Kovaleva, E.; Liu, Z.; Buchman, G.; Tolosa, M.; Davis, D.; Smith, J.R.; Balcerzak, R.; Lenz, D.E.; Cerasoli, D.M. Purification and characterization of functional human paraoxonase-1 expressed in Trichoplusia ni larvae (2010), Chem. Biol. Interact., 187, 388-392.
[Hwang 2010] Hwang, H.; Kim, S.; Yoon, S.; Ryu, Y.; Lee, S.Y.; Kim, T.D. Characterization of a novel oligomeric SGNH-arylesterase from Sinorhizobium meliloti 1021 (2010), Int. J. Biol. Macromol., 46, 145-152.
[Wang 2011] Wang, G.; Meng, K.; Luo, H.; Wang, Y.; Huang, H.; Shi, P.; Pan, X.; Yang, P.; Yao, B. Molecular cloning and characterization of a novel SGNH arylesterase from the goat rumen contents (2011), Appl. Microbiol. Biotechnol., 91, 1561-1570.
[Bayrak 2011] Bayrak, A.; Bayrak, T.; Demirpence, E.; Kilinc, K. Differential hydrolysis of homocysteine thiolactone by purified human serum (192)Q and (192)R PON1 isoenzymes (2011), J. Chromatogr. B, 879, 49-55.
[Valiyaveettil 2011b] Valiyaveettil, M.; Alamneh, Y.; Biggemann, L.; Soojhawon, I.; Farag, H.A.; Agrawal, P.; Doctor, B.P.; Nambiar, M.P. In vitro efficacy of paraoxonase 1 from multiple sources against various organophosphates (2011), Toxicol. In Vitro, 25, 905-913.
[Hiblot 2012] Hiblot, J.; Gotthard, G.; Chabriere, E.; Elias, M. Structural and enzymatic characterization of the lactonase SisLac from Sulfolobus islandicus (2012), PLoS One, 7, e47028.
[Erzengin 2014] Erzengin, M.; Demir, D.; Arslan, M.; Sinan, S. Purification and characterization of paraoxonase 1 (PON1) from Swiss Black, Holstein, and Montofon bovines (2014), Appl. Biochem. Biotechnol., 173, 1597-1606.
[Bajaj 2014] Bajaj, P.; Aggarwal, G.; Tripathy, R.K.; Pande, A.H. Interplay between amino acid residues at positions 192 and 115 in modulating hydrolytic activities of human paraoxonase 1 (2014), Biochimie, 105, 202-210.
[Debord 2014] Debord, J.; Bollinger, J.C.; Harel, M.; Dantoine, T. Temperature dependence of binding and catalysis for human serum arylesterase/paraoxonase (2014), Biochimie, 97, 72-77.
[Rosenblat 2012] Rosenblat, M.; Ward, S.; Volkova, N.; Hayek, T.; Aviram, M. VLDL triglycerides inhibit HDL-associated paraoxonase 1 (PON1) activity: in vitro and in vivo studies (2012), Biofactors, 38, 292-299.
[Bzdrenga 2014] Bzdrenga, J.; Hiblot, J.; Gotthard, G.; Champion, C.; Elias, M.; Chabriere, E. SacPox from the thermoacidophilic crenarchaeon Sulfolobus acidocaldarius is a proficient lactonase (2014), BMC Res. Notes, 7, 333.
[Navarro-Gonzalez 2012] Navarro-Gonzalez, I.; Sanchez-Ferrer, A.; Garcia-Carmona, F. Molecular characterization of a novel arylesterase from the wine-associated acetic acid bacterium Gluconobacter oxidans 621H (2012), J. Agric. Food Chem., 60, 10789-10795.
[Esteban-Torres 2014] Esteban-Torres, M.; Barcenilla, J.M.; Mancheno, J.M.; de las Rivas, B.; Munoz, R. Characterization of a versatile arylesterase from Lactobacillus plantarum active on wine esters (2014), J. Agric. Food Chem., 62, 5118-5125.
[Kallnik 2014] Kallnik, V.; Bunescu, A.; Sayer, C.; Bräsen, C.; Wohlgemuth, R.; Littlechild, J.; Siebers, B. Characterization of a phosphotriesterase-like lactonase from the hyperthermoacidophilic crenarchaeon Vulcanisaeta moutnovskia (2014), J. Biotechnol., 190, 11-17.
[Bajaj 2013] Bajaj, P.; Tripathy, R.K.; Aggarwal, G.; Pande, A.H. Characterization of human paraoxonase 1 variants suggest that His residues at 115 and 134 positions are not always needed for the lactonase/arylesterase activities of the enzyme (2013), Protein Sci., 22, 1799-1807.
[Mu 2012] Mu, X.; Yu, N.; Wang, C.; Zou, X.; Abulimite, Z.; Xia, Z. Evaluation of a new substrate for measurement of serum PON arylesterase activity (2012), Talanta, 88, 711-716.
[Solmaz Avcikurt 2018] Solmaz Avcikurt, A.; Korkut, O. Effect of certain non-steroidal anti-inflammatory drugs on the paraoxonase 2 (PON2) in human monocytic cell line U937 (2018), Arch. Physiol. Biochem., 124, 378-382 .
[Inmaculada 2016] Inmaculada, N.; Francisco, G. Characterization of cross-linked immobilized arylesterase from Gluconobacter oxydans 621H with activity toward cephalosporin C and 7-aminocephalosporanic acid (2016), Biotechnol. Prog., 32, 36-42 .